Organism: Homo sapiens
Source: CORUM
Cell line: CHO cells
Purification: fluorescent resonance energy transfer
Reference: PMID 25289859

Subunits (2):
- BDKRB1 (bradykinin receptor B1): B1 bradykinin receptor
- BDKRB2 (bradykinin receptor B2): B2 bradykinin receptor

Complex: BDKRB1-BDKRB2 complex
G protein-coupled kinin receptors B1 (kB1R) and B2 (kB2R) heterodimerization plays an important functional role in regulating kB1R desensitization and internalization. Typically, the kB2R is rapidly desensitized, which depends on its phosphorylation and endocytosis, but kB1Rs do not undergo significant desensitization or internalization. When co-expressed with the kB2R, kB1Rs undergo rapid, kB2R-dependent heterologous desensitization that depends upon both kB2R endocytosis and functional kB2R signaling. This resulted in almost complete loss of kB1R-mediated effects on barrier function when human endothelial cells were pre-treated with kB2R agonist for 10 min. These findings uncover an important mechanism to regulate proinflammatory kB1R signaling, which could be more pronounced and prolonged in the absence of the kB2R (PMID: 25289859).
Functions: kinin cascade; inflammatory response; G protein-coupled receptor signaling pathway; regulation of blood pressure; receptor internalization
